5-HT2A receptor agonists cause activation of GAq/11 proteins which in turn activate the second messenger enzyme PLC
Chronic Olanzapine Activates the Stat3 Signal Transduction Pathway and Alters Expression of Components of the 5-HT2A Receptor Signaling System in Rat Frontal Cortex. NA Muma, et al. Neuropharmacology. ;53(4):552-562. PMC2075101, Figure 1

5-HT2A receptor agonists cause activation of Gαq/11 proteins which in turn activate the second messenger enzyme PLC. Chronic treatment with olanzapine causes desensitization of this pathway as measured by either production of inositol phosphate in cells or PLC activity in brain tissue. We hypothesize that 5-HT2A receptor antagonism (induced by olanzapine) activates the Jak2/Stat3 pathway causing phosphorylated Stat3 to dimerize and translocate to the nucleus, stimulate immediate early genes and subsequently increase RGS7 transcription and RGS7 protein levels in the membrane. The increased membrane-associated RGS7 protein can then increase hydrolysis of activated Gαq/11 and result in desensitization of 5-HT2A receptor signaling.

Text mining of the figure suggests these Homo sapiens genes: JAK2, RGS7, STAT3, FOS, JUN
